D-Glucose 1-phosphate = D-Glucose 6-phosphate ( Galactose metabolism )

Organism: Homo sapiens
Source: INOH (Pathway Commons 12) MI0025386

Steps:

1. Isomerization
Inputs: D-Glucose 1-phosphate
Outputs: D-Glucose 6-phosphate
Reversible.
Location: cell
Catalyst: PGM1
Where:
  D-Glucose 1-phosphate = alpha-D-glucose 1-phosphate
  D-Glucose 6-phosphate = D-glucopyranose 6-phosphate
Follows, from another pathway: UTP + D-Glucose 1-phosphate = Pyrophosphate + UDP-D-glucose ( Galactose metabolism )

Members (1): PGM1